Organism: Escherichia coli O9:H4 (strain HS)

Sub-pathway: CO(2) and formate from oxalate
Step 1 of 2: Formyl-CoA:oxalate CoA-transferase, gene frc (EcHS_A2511), UniProt A8A2M8, EC 2.8.3.16
  formyl-CoA + oxalate = oxalyl-CoA + formate [RHEA:16545]
  Function: Involved in the catabolism of oxalate and in the adapatation to low pH via the induction of the oxalate-dependent acid tolerance response (ATR). Catalyzes the transfer of the CoA moiety from formyl-CoA to oxalate (By similarity).
  Evidence for the pathway: by sequence model

Pathway: oxalate degradation (metabolic intermediate degradation) in Escherichia coli O9:H4 (strain HS).
